2-(alpha-D-glucopyranosyl)glycerol (cpd33608) in ModelSEED biochemistry

formula C9H18O8, charge 0, mass 254.236; SMILES OCC(CO)O[C@H]1O[C@H](CO)[C@@H](O)[C@H](O)[C@H]1O; InChIKey AQTKXCPRNZDOJU-ZEBDFXRSSA-N

Synonyms: (2S,3R,4S,5S,6R)-2-(1,3-dihydroxypropan-2-yloxy)-6-(hydroxymethyl)oxane-3,4,5-triol; 1,3-dihydroxypropan-2-yl alpha-D-glucopyranoside; 2-(alpha-D-glucosyl)glycerol; 2-O-(alpha-D-glucopyranosyl)glycerol; 2-O-(alpha-D-glucosyl)glycerol; 2-glyceryl alpha-D-glucopyranoside; WURCS=2.0/2,2,1/[hxh][a2122h-1a_1-5]/1-2/a2-b1

MetaCyc CPD-16855; ChEBI 82766

Formed in:
- H2O + 2-O-(alpha-D-glucopyranosyl)-sn-glycerol 3-phosphate => Phosphate + 2-(alpha-D-glucopyranosyl)glycerol (rxn46020, EC 3.1.3.69)
Consumed in:
- Phosphate + 2-(alpha-D-glucopyranosyl)glycerol <=> Glycerol + beta-D-Glucose 1-phosphate (rxn41375, EC 2.4.1.332)
- H2O + 2-(alpha-D-glucopyranosyl)glycerol => D-Glucose + Glycerol (rxn42503, EC 3.2.1.M9)
- Phosphate + 2-(alpha-D-glucopyranosyl)glycerol <=> Glucose-1-phosphate + Glycerol (rxn42666, EC 2.4.1.dr)